Reaction: S-(long-chain fatty acyl)-L-cysteine residue (CHEBI:133479) + L-cysteine residue (CHEBI:29950) => L-cysteine residue (CHEBI:29950) + S-(long-chain fatty acyl)-L-cysteine residue (CHEBI:133479)

Mechanism proposal 1 (rating 3 of 3): The ubiquitin accepting enzyme E2 attacks the high energy thioester bond at the active site of E1, forming an oxyanion intermediate. The intermediate then collapses, forming the E2 product and regenerating the active form of E1. It is unclear how the E1 Cys returns to its protonation state.
Step 1. The ubiquitin accepting enzyme E2 attacks the high energy thioester bond at the active site of E1, forming an oxyanion intermediate.
Step 2. The tetrahedral intermediate collapses, completing the transfer of ubiquitin from the Cys600 residue of E1 to Cys88 of E2. The active site of E1 is regenerated.
Chemical components: bimolecular nucleophilic addition, enzyme-substrate complex formation, overall product formed, enzyme-substrate complex cleavage, unimolecular elimination by the conjugate base, overall reactant used, native state of enzyme regenerated
References: (PMID:19851334); (PMID:7800044); (PMID:19684601); (PMID:19940261); (PMID:16732283)

Catalytic residues:
- Asn781 (Asn781 in PDB 3cmm chain A, CATH 1.10.10.2660), main-N: electrostatic stabiliser
- Asp782 (Asp782 in PDB 3cmm chain A, CATH 1.10.10.2660), main-N: electrostatic stabiliser
- Cys600 (Cys600 in PDB 3cmm chain A, CATH 1.10.10.2660): nucleofuge
- Cys88: nucleophile
- Thr601 (Thr601 in PDB 3cmm chain A, CATH 1.10.10.2660): modifies pKa
- Arg603 (Arg603 in PDB 3cmm chain A, CATH 1.10.10.2660): electrostatic stabiliser

The enzyme is E2 ubiquitin-conjugating enzyme (EC 2.3.2.23), M-CSA entry 939. Reference protein: UBA1 (P22515) of Saccharomyces cerevisiae (strain ATCC 204508 / S288c) (Baker's yeast); RAD6 (P06104) of Saccharomyces cerevisiae (strain ATCC 204508 / S288c) (Baker's yeast).
Ubiquitination is mediated by three enzymes, E1 (PDB:3cmm), E2 (PDB:1ayz) and E3 (PDB:1c4z). The first, E1, is essential for ubiquitin activation and transferring the substrate onto the second cascade enzyme, E2, which responsible for mediating repeated ubiquitination at the eventual substrate, which is brought into proximity of E2 by the active site of E3, the enzyme which also regulates substrate specificity. This entry represents the second of the three reactions occurring in this cascade: ubiquitin:[E1 ubiquitin-activating enzyme] ligase (AMP-forming). The E2 ubiquitin-conjugating enzyme acquires the activated ubquitin from the E1 ubiquitin-activating enzyme (EC 6.2.1.45) and binds it via a transthioesterification reaction to itself. In the human enzyme the catalytic centre is located at Cys-87 where ubiquitin is bound via its C-terminal glycine in a thioester linkage.
